microRNA: hsa-miR-4645-5p
Species: Homo sapiens
Database: miRTarBase
Content: experimentally tested microRNA to target interactions; genes are those of the organism named

Weak evidence from HITS-CLIP, PMID 19536157 (16):
- KCNH1 (potassium voltage-gated channel subfamily H member 1)
- TMEM184A (transmembrane protein 184A)
- HAUS3 (HAUS augmin like complex subunit 3)
- RPP14 (ribonuclease P/MRP subunit p14)
- ANKMY1 (ankyrin repeat and MYND domain containing 1)
- DAO (D-amino acid oxidase)
- PPM1F (protein phosphatase, Mg2+/Mn2+ dependent 1F)
- CFAP73 (cilia and flagella associated protein 73)
- FGG (fibrinogen gamma chain)
- CCDC59 (coiled-coil domain containing 59)
- ZNF394 (zinc finger protein 394)
- TRIM67 (tripartite motif containing 67)
- CES4A (carboxylesterase 4A)
- TEDC1 (tubulin epsilon and delta complex 1)
- LIF (LIF interleukin 6 family cytokine)
- HLA-DQA1 (major histocompatibility complex, class II, DQ alpha 1)

Weak evidence from HITS-CLIP, PMID 23313552 (10):
QDPR TMEM248 STK4 CEMIP2 LSG1 HACD2 LYRM4 BKGD CAV1 MLEC

Weak evidence from HITS-CLIP, PMID 23824327 (53):
ACTR1A, ACTR2, AMZ1, APAF1, ATP5F1A, BACE2, CASTOR2, CD3D, CDIN1, CPM, CREG2, DARS1, DNAH17, DSN1, ELOB, ELP2, EMC3, EPHA4, FOXP4, FRMPD3, GTF2H2, GTF2H2C, KBTBD6, KLHL21, LINC02907,
MED16, NFE2L1, NUMBL, OR7D2, PAFAH1B2, PEAR1, POLD3, POLR1B, PRRG4, PURB, R3HDM2, RAB37, RFTN2, SAMD4A, SGPL1, SH3BP2, SPINDOC, SRRD, ST6GALNAC1, TMEM105, TMEM120B, TMEM170B, UBA6, XRCC3, YME1L1,
ZKSCAN2, ZNF264, ZNF652

Weak evidence from PAR-CLIP, PMID 20371350 (7):
PRKD1, RFC5, HMGB1, ZNF35, SIX4, PCYT2, LINC00598

Weak evidence from PAR-CLIP, PMID 21572407 (2):
C9orf40, TARBP2

Weak evidence from PAR-CLIP, PMID 22012620 (6):
DNAAF3 RAB15 SLC66A2 GPR26 ZNF329 KREMEN1

Weak evidence from PAR-CLIP, PMID 23446348 (8):
ARRDC2 EXTL3 IRAK3 ISCA2 PEX26 SLCO2B1 SLU7 YIPF4

Weak evidence from PAR-CLIP, PMID 23592263 (14):
- PRECSIT (p53 regulated carcinoma associated Stat3 activating long intergenic non-protein coding transcript)
- SLC35H1 (solute carrier family 35 member H1)
- PIM2 (Pim-2 proto-oncogene, serine/threonine kinase)
- SNORC (secondary ossification center associated regulator of chondrocyte maturation)
- SLC37A2 (solute carrier family 37 member 2)
- VPS37B (VPS37B subunit of ESCRT-I)
- ASGR2 (asialoglycoprotein receptor 2)
- AHCY (adenosylhomocysteinase)
- FEM1A (fem-1 homolog A)
- KCNJ11 (potassium inwardly rectifying channel subfamily J member 11)
- TSPAN1 (tetraspanin 1)
- CTDNEP1 (CTD nuclear envelope phosphatase 1)
- CEBPD (CCAAT enhancer binding protein delta)
- KLHL18 (kelch like family member 18)

Weak evidence from PAR-CLIP, PMID 23708386 (3):
- ARK2C (arkadia (RNF111) C-terminal like ring finger ubiquitin ligase 2C)
- HOXC8 (homeobox C8)
- SH3PXD2B (SH3 and PX domains 2B)

Weak evidence from PAR-CLIP, PMID 24398324 (2):
- VAV3 (vav guanine nucleotide exchange factor 3)
- HSPB8 (heat shock protein family B (small) member 8)

Weak evidence from PAR-CLIP, PMID 26701625 (14):
- APOBEC3C (apolipoprotein B mRNA editing enzyme catalytic subunit 3C)
- RANGAP1 (Ran GTPase activating protein 1)
- MRPL34 (mitochondrial ribosomal protein L34)
- ARC (activity regulated cytoskeleton associated protein)
- EFNB1 (ephrin B1)
- CDKN1A (cyclin dependent kinase inhibitor 1A)
- NR6A1 (nuclear receptor subfamily 6 group A member 1)
- GTF3C1 (general transcription factor IIIC subunit 1)
- LMNB2 (lamin B2)
- TOMM40L (translocase of outer mitochondrial membrane 40 like)
- LTBP4 (latent transforming growth factor beta binding protein 4)
- CEP170B (centrosomal protein 170B)
- SH3RF2 (SH3 domain containing ring finger 2)
- NCAN (neurocan)

Weak evidence from PAR-CLIP, PMID 27292025 (10):
DDR1, FLCN, GRK4, HOXA10, IGSF8, P2RY10, POFUT3, POGK, RETSAT, SURF4
